Pathway figure: Predicted targets of miR-100 and miR-101 in the 3′-UTR of members of the mTOR pathway
Paper: Human Cytomegalovirus Infection Alters the Expression of Cellular MicroRNA Species That Affect Its Replication . Fu-Zhang Wang, et al. J Virol. 2008 Sep;82(18):9065-9074. PMC2546905, F4
Automatic matches of the figure's words to Homo sapiens gene names (unchecked): RICTOR, MTOR, EIF4E

Caption: Predicted targets of miR-100 and miR-101 in the 3′-UTR of members of the mTOR pathway. (A) Schematic of the mTOR signaling pathway. mTOR functions by partnering with either raptor or rictor and controls mRNA translation or cell growth and survival, respectively. Rapamycin inhibits the function of the mTOR/raptor complex, while the function of Akt, the only known target of the mTOR/rictor complex, can be inhibited by caffeine. PI3K, phosphatidylinositol 3-kinase. (B) Predicted targets. For each duplex, the upper sequence is from the predicted target and the lower sequence is the mature form of the indicated miRNA. For mTOR at least, the predicted target sequences are highly conserved among diverse mammalian species.
